Linamarin (cpd01121) in ModelSEED biochemistry

formula C10H17NO6, charge 0, mass 247.0; SMILES CC(C)(C#N)O[C@@H]1O[C@H](CO)[C@@H](O)[C@H](O)[C@H]1O; InChIKey QLTCHMYAEJEXBT-ZEBDFXRSSA-N

Synonyms: 1-cyano-1-methylethyl beta-D-glucoside; 2-(beta-D-glucopyranosyloxy)-2-methylpropanenitrile; Phaseolunatin

KEGG C01594; MetaCyc LINAMARIN; ChEBI 16441

Formed in:
- Acetone cyanhydrin + UDP-GLUCOSE <=> UDP + H+ + Linamarin (rxn20039, EC 2.4.1.63)
- H2O + Linustatin <=> beta-D-Glucose + Linamarin (rxn37736, EC 3.2.1.21)
- H2O + Linustatin <=> D-Glucose + Linamarin (rxn40791)
Consumed in:
- UDP + H+ + Linamarin <=> UDP-glucose + Acetone cyanhydrin (rxn02589, EC 2.4.1.63)
- H2O + Linamarin => beta-D-Glucose + Acetone cyanhydrin (rxn24067, EC 3.2.1.21)
- H2O + Linamarin => D-Glucose + Acetone cyanhydrin (rxn43957)